Regulator: FOXN1 (forkhead box N1)
Species: Homo sapiens
Database: CollecTRI2
Regulator class: DNA-binding transcription factor
Content: signed links from curated resources and from text mining of abstracts (ExTRI2); counts in brackets are statements of an increase or a decrease

Activated targets (34):
- AIRE (autoimmune regulator): ExTRI2; PMID 31552487
- CCL25 (C-C motif chemokine ligand 25): ExTRI2 (3 up, 1 down); PMID 33859647, 17158094
- CD80 (CD80 molecule): ExTRI2; PMID 31552487
- DSC2 (desmocollin 2): ExTRI2, GEREDB; PMID 15739220
- EPO (erythropoietin): ExTRI2; PMID 19826948
- FASN (fatty acid synthase): ExTRI2; PMID 35008683
- FGF2 (fibroblast growth factor 2): ExTRI2; PMID 17803914, 19449448
- FGFR3 (fibroblast growth factor receptor 3): ExTRI2; PMID 19729838
- HLA-DQB2 (major histocompatibility complex, class II, DQ beta 2): ExTRI2; PMID 23686483
- IGF2 (insulin like growth factor 2): ExTRI2; PMID 35008683
- ITGA5 (integrin subunit alpha 5): ExTRI2; PMID 21958321
- KRT1 (keratin 1): ExTRI2; PMID 11841548
- KRT33A (keratin 33A): ExTRI2; PMID 10767081
- KRT33B (keratin 33B): ExTRI2; PMID 10767081
- KRT85 (keratin 85): ExTRI2; PMID 10767081
- LHX2 (LIM homeobox 2): ExTRI2; PMID 23696871
- LIN28A (lin-28 RNA binding posttranscriptional regulator A): ExTRI2; PMID 37868985
- MIRLET7G (microRNA let-7g): ExTRI2; PMID 37868985
- MMP9 (matrix metallopeptidase 9): ExTRI2; PMID 29615703
- MYLK (myosin light chain kinase): ExTRI2; PMID 22015949
- NOTCH1 (notch receptor 1): ExTRI2 (3 up, 0 down); PMID 19103190
- PCOLCE2 (procollagen C-endopeptidase enhancer 2): ExTRI2 (2 up, 0 down); PMID 17683113
- PDGFB (platelet derived growth factor subunit B): ExTRI2; PMID 23750244
- PGR (progesterone receptor): ExTRI2; PMID 35498436
- PLCD1 (phospholipase C delta 1): ExTRI2 (3 up, 0 down); PMID 17938256, 29793503
- POMC (proopiomelanocortin): ExTRI2; PMID 19449448
- PPARG (peroxisome proliferator activated receptor gamma): ExTRI2; PMID 35008683
- PSMB11 (proteasome subunit beta 11): ExTRI2 (3 up, 0 down); PMID 28176764, 31447097, 21469133
- SLC2A4 (solute carrier family 2 member 4): ExTRI2; PMID 35008683
- SRXN1 (sulfiredoxin 1): ExTRI2; PMID 35792861
- SUMO1 (small ubiquitin like modifier 1): ExTRI2; PMID 19242820
- TXN (thioredoxin): ExTRI2; PMID 33475195, 35792861
- TXN2 (thioredoxin 2): ExTRI2; PMID 35792861
- TXNRD3 (thioredoxin reductase 3): ExTRI2 (2 up, 0 down); PMID 35792861

Repressed targets (19):
- ADAM17 (ADAM metallopeptidase domain 17): ExTRI2; PMID 20976004
- CCL15 (C-C motif chemokine ligand 15): ExTRI2; PMID 35008683
- CCL2 (C-C motif chemokine ligand 2): ExTRI2; PMID 26583911
- CCN2 (cellular communication network factor 2): ExTRI2; PMID 35792861
- CTNNB1 (catenin beta 1): ExTRI2; PMID 29725441
- DLL4 (delta like canonical Notch ligand 4): ExTRI2, GEREDB (1 up, 1 down); PMID 16095582, 33859647, 31447097, 17158094, 29330161
- DSG4 (desmoglein 4): ExTRI2, TRRUST, SIGNOR, GEREDB (0 up, 6 down); PMID 19683850
- EGFR (epidermal growth factor receptor): ExTRI2; PMID 27765038
- EZH2 (enhancer of zeste 2 polycomb repressive complex 2 subunit): ExTRI2; PMID 29725441
- FLG (filaggrin): ExTRI2; PMID 15610506, 11841548
- GLUL (glutamate-ammonia ligase): ExTRI2 (1 up, 1 down); PMID 19826948
- HIF1A (hypoxia inducible factor 1 subunit alpha): ExTRI2; PMID 33475195
- HIF1AN (hypoxia inducible factor 1 subunit alpha inhibitor): ExTRI2; PMID 33475195
- IVL (involucrin): ExTRI2, NTNU Curated (0 up, 2 down); PMID 10974538
- KLF6 (KLF transcription factor 6): ExTRI2; PMID 37967174
- PRRT2 (proline rich transmembrane protein 2): ExTRI2; PMID 17459087
- TGFB3 (transforming growth factor beta 3): ExTRI2; PMID 33475195
- TLR4 (toll like receptor 4): ExTRI2; PMID 27765038
- VEGFA (vascular endothelial growth factor A): ExTRI2 (1 up, 1 down); PMID 35792861, 23750244

Targets with no sign in the literature, given a positive sign by the database's default rules (11):
- ARNT2 (aryl hydrocarbon receptor nuclear translocator 2): ExTRI2; PMID 33475195
- CD83 (CD83 molecule): ExTRI2; PMID 31447097
- CXCL12 (C-X-C motif chemokine ligand 12): ExTRI2; PMID 31447097
- CXCL13 (C-X-C motif chemokine ligand 13): ExTRI2; PMID 26273355
- DLL1 (delta like canonical Notch ligand 1): ExTRI2, GEREDB; PMID 16095582
- KITLG (KIT ligand): ExTRI2; PMID 31447097, 27646003
- KRTAP11-1 (keratin associated protein 11-1): ExTRI2; PMID 24439038
- NDE1 (nudE neurodevelopment protein 1): ExTRI2; PMID 10767081
- PRSS16 (serine protease 16): ExTRI2; PMID 31447097
- TEC (tec protein tyrosine kinase): ExTRI2; PMID 22087235
- WNT4 (Wnt family member 4): ExTRI2; PMID 28740671
